Molybdopterin biosynthesis in Xanthomonas campestris pv. campestris (strain B100)

Class: Cofactor biosynthesis

Member: GTP 3',8-cyclase, gene moaA (xcc-b100_3364), UniProt B0RTE0, EC 4.1.99.22
  GTP + AH2 + S-adenosyl-L-methionine = (8S)-3',8-cyclo-7,8-dihydroguanosine 5'-triphosphate + 5'-deoxyadenosine + L-methionine + A + H(+) [RHEA:49576]
  Cofactors: [4Fe-4S] cluster
  Function: Catalyzes the cyclization of GTP to (8S)-3',8-cyclo-7,8-dihydroguanosine 5'-triphosphate.
  Evidence for the pathway: by sequence model
Member: Cyclic pyranopterin monophosphate synthase, gene moaC (xcc-b100_3362), UniProt B0RTD8, EC 4.6.1.17
  (8S)-3',8-cyclo-7,8-dihydroguanosine 5'-triphosphate = cyclic pyranopterin phosphate + diphosphate [RHEA:49580]
  Function: Catalyzes the conversion of (8S)-3',8-cyclo-7,8-dihydroguanosine 5'-triphosphate to cyclic pyranopterin monophosphate (cPMP).
  Evidence for the pathway: by sequence model
